carbazole 1,9a-dioxygenase
Rhea reaction RHEA:27838

Enzyme classification: EC 1.14.12.22, carbazole 1,9a-dioxygenase
Equation: 9H-carbazole + NADH + O2 + H(+) = 2'-aminobiphenyl-2,3-diol + NAD(+)
Participants:
- 9H-carbazole: CHEBI:27543; formula C12H9N, charge 0; SMILES c1ccc2c(c1)[nH]c1ccccc12
- NADH [NADH(2−)]: CHEBI:57945; formula C21H27N7O14P2, charge -2; SMILES NC(=O)C1=CN([C@@H]2O[C@H](COP(=O)([O-])OP(=O)([O-])OC[C@H]3O[C@@H](n4cnc5c(N)ncnc54)[C@H](O)[C@@H]3O)[C@@H](O)[C@H]2O)C=CC1
- O2 [dioxygen]: CHEBI:15379; formula O2, charge 0; SMILES O=O
- H(+) [hydron]: CHEBI:15378; formula H, charge 1; SMILES [H+]
- 2'-aminobiphenyl-2,3-diol: CHEBI:29010; formula C12H11NO2, charge 0; SMILES Nc1ccccc1-c1cccc(O)c1O
- NAD(+) [NAD(1−)]: CHEBI:57540; formula C21H26N7O14P2, charge -1; SMILES NC(=O)c1ccc[n+]([C@@H]2O[C@H](COP(=O)([O-])OP(=O)([O-])OC[C@H]3O[C@@H](n4cnc5c(N)ncnc54)[C@H](O)[C@@H]3O)[C@@H](O)[C@H]2O)c1
Reaction SMILES (left to right): C1=CC=C2C(=C1)NC1=CC=CC=C12.NC(=O)C1=CN([C@@H]2O[C@H](COP(=O)([O-])OP(=O)([O-])OC[C@H]3O[C@@H](N4C=NC5=C4N=CN=C5N)[C@H](O)[C@@H]3O)[C@@H](O)[C@H]2O)C=CC1.O=O.[H+]>>NC1=CC=CC=C1C1=CC=CC(O)=C1O.NC(=O)C1=CC=C[N+]([C@@H]2O[C@H](COP(=O)([O-])OP(=O)([O-])OC[C@H]3O[C@@H](N4C=NC5=C4N=CN=C5N)[C@H](O)[C@@H]3O)[C@@H](O)[C@H]2O)=C1
Status: approved, chemically balanced.
Gene Ontology function: GO:0018564 carbazole 1,9a-dioxygenase [NAD(P)H] activity
Cross-references: MetaCyc RXN-11511; KEGG R05414

Enzymes curated in Swiss-Prot (2 proteins, 2 organisms):
- Metapseudomonas resinovorans (Pseudomonas resinovorans): carAa, Carbazole 1,9a-dioxygenase, terminal oxygenase component CarAa (Q8G8B6; experimental; PMID:12450807)
- Sphingomonas sp: carAa, Carbazole 1,9a-dioxygenase, terminal oxygenase component CarAa (D5IGG0)

Literature: PMID:20368802, PMID:12450807
